Automatic matches of the figure's words to Homo sapiens gene names (unchecked): TMED7, LINC01194, PLIN1, HSD11B1, ALB, APOA1, APOA2, APOE, CLU, CETP, LPL, LCP1

Caption: Basic principles of the in vivo monitoring technique for metabolic partitioning of hepatic glycerolipid in animal nutrition biomodels. * Indicates the metabolic pathway of cholesteryl-[14C]-oleate (TAG* C-FA), which is broken down from VLDL-TAG newly synthesized by cholesteryl-[14C]-oleate in the liver. B, C and E indicated apolipoproteins. (a) A mixed population of VLDL- and chylomicron-remnants. (b) Lipoprotein separation. (c) Lipoprotein injection into jugular-vein cannula. (d) Cholesteryl ester transferred into hepatocytes. (e) 14C-oleate generate cholesteryl ester via hydrolysis by esterase. HDL: high-density lipoprotein, CETP: cholesteryl ester transfer protein, LPL: lipoprotein lipase, TAG: triacylglycerol, PL: phospholipid, VLDL: very-low-density lipoprotein, KB: ketone body
Paper: In Vivo Monitoring of Glycerolipid Metabolism in Animal Nutrition Biomodel-Fed Smart-Farm Eggs. Victor A Zammit, et al. Foods. 2024 Mar;13(5). PMC10931276, F1
Pathway figure: Basic principles of the in vivo monitoring technique for metabolic partitioning of hepatic glycerolipid in animal nutrition biomodels
